MNXR160697: Photon absorption (640nm-660nm)

Reaction: Photon (640nm-660nm) [side 1] + (3Z)-Phycocyanobilin [side 2] = Excited phycocyanin [side 2]
Not balanced or not checked. Transport between compartments.
Compounds:
- Photon (640nm-660nm) (MNXM1093992; biggM:photon650)
- (3Z)-Phycocyanobilin (MNXM1094002; biggM:phycy)
- Excited phycocyanin (MNXM1094003; biggM:phycy_exc)

The same reaction in each source database:
- BiGG PHOA650um (Photon absorption (640nm-660nm)): Excited phycocyanin [cytosol] = (3Z)-Phycocyanobilin [cytosol] + Photon (640nm-660nm) [extracellular]
